(3R)-hydroxy-(15Z)-tetracosenoyl-CoA + NAD(+) = 3-oxo-(15Z)-tetracosenoyl-CoA + NADH + H(+)
Rhea reaction RHEA:86175

Left side:
- (3R)-hydroxy-(15Z)-tetracosenoyl-CoA [(3R,15Z)-3-hydroxytetracosenoyl-CoA(4−)]: CHEBI:76392; formula C45H76N7O18P3S, charge -4; SMILES CCCCCCCC/C=C\CCCCCCCCCCC[C@@H](O)CC(=O)SCCNC(=O)CCNC(=O)[C@H](O)C(C)(C)COP(=O)([O-])OP(=O)([O-])OC[C@H]1O[C@@H](n2cnc3c(N)ncnc32)[C@H](O)[C@@H]1OP(=O)([O-])[O-]
- NAD(+) [NAD(1−)]: CHEBI:57540; formula C21H26N7O14P2, charge -1; SMILES NC(=O)c1ccc[n+]([C@@H]2O[C@H](COP(=O)([O-])OP(=O)([O-])OC[C@H]3O[C@@H](n4cnc5c(N)ncnc54)[C@H](O)[C@@H]3O)[C@@H](O)[C@H]2O)c1
Right side:
- 3-oxo-(15Z)-tetracosenoyl-CoA [(15Z)-3-oxotetracosenoyl-CoA(4−)]: CHEBI:74071; formula C45H74N7O18P3S, charge -4; SMILES CCCCCCCC/C=C\CCCCCCCCCCCC(=O)CC(=O)SCCNC(=O)CCNC(=O)[C@H](O)C(C)(C)COP(=O)([O-])OP(=O)([O-])OC[C@H]1O[C@@H](n2cnc3c(N)ncnc32)[C@H](O)[C@@H]1OP(=O)([O-])[O-]
- NADH [NADH(2−)]: CHEBI:57945; formula C21H27N7O14P2, charge -2; SMILES NC(=O)C1=CN([C@@H]2O[C@H](COP(=O)([O-])OP(=O)([O-])OC[C@H]3O[C@@H](n4cnc5c(N)ncnc54)[C@H](O)[C@@H]3O)[C@@H](O)[C@H]2O)C=CC1
- H(+) [hydron]: CHEBI:15378; formula H, charge 1; SMILES [H+]
Reaction SMILES (left to right): CCCCCCCC/C=C\CCCCCCCCCCC[C@@H](O)CC(=O)SCCNC(=O)CCNC(=O)[C@H](O)C(C)(C)COP(=O)([O-])OP(=O)([O-])OC[C@H]1O[C@@H](N2C=NC3=C2N=CN=C3N)[C@H](O)[C@@H]1OP(=O)([O-])[O-].NC(=O)C1=CC=C[N+]([C@@H]2O[C@H](COP(=O)([O-])OP(=O)([O-])OC[C@H]3O[C@@H](N4C=NC5=C4N=CN=C5N)[C@H](O)[C@@H]3O)[C@@H](O)[C@H]2O)=C1>>CCCCCCCC/C=C\CCCCCCCCCCCC(=O)CC(=O)SCCNC(=O)CCNC(=O)[C@H](O)C(C)(C)COP(=O)([O-])OP(=O)([O-])OC[C@H]1O[C@@H](N2C=NC3=C2N=CN=C3N)[C@H](O)[C@@H]1OP(=O)([O-])[O-].NC(=O)C1=CN([C@@H]2O[C@H](COP(=O)([O-])OP(=O)([O-])OC[C@H]3O[C@@H](N4C=NC5=C4N=CN=C5N)[C@H](O)[C@@H]3O)[C@@H](O)[C@H]2O)C=CC1.[H+]
Status: preliminary, chemically balanced.
Comment: Inferred from experimental evidence in parent RHEA:32711.
Specific form of: a very-long-chain (3R)-3-hydroxyacyl-CoA + NAD(+) = a very-long-chain 3-oxoacyl-CoA + NADH + H(+) (RHEA:78871)

Enzymes curated in Swiss-Prot (3 proteins, 3 organisms):
- Homo sapiens (Human): HSD17B4, Peroxisomal multifunctional enzyme type 2 (P51659; physiological direction left-to-right; curator inference; PMID:11734571)
- Mus musculus (Mouse): Hsd17b4, Peroxisomal multifunctional enzyme type 2 (P51660; physiological direction left-to-right; by similarity)
- Rattus norvegicus (Rat): Hsd17b4, Peroxisomal multifunctional enzyme type 2 (P97852; physiological direction left-to-right; by similarity)

Literature: PMID:35951481
